Text mining of the figure suggests these Drosophila melanogaster genes: Duox, Galphaq, Atf-2, pl, Mekk1

Caption: Uracil-Triggered Signaling Pathway for DUOX-Dependent Hydrogen Peroxide Production and Antimicrobial Defense in Enterocytes. Pathogenic bacteria release uracil, which is sensed at the enterocyte membrane, likely through a G-protein-coupled receptor (GPCR). This activates Gαq and PLβ, initiating a signaling cascade involving MEKK1, MKK3, and p38 kinase, leading to phosphorylation of the transcription factor ATF2. Phosphorylated ATF2 translocates to the nucleus to induce the expression of the duox gene. The DUOX protein is then produced and translocated to the membrane, where it generates hydrogen peroxide (H2O2). The locally produced H2O2 contributes to killing or damaging the pathogenic bacteria, mediating an antimicrobial response
Paper: The Gut Microbiota of Drosophila melanogaster: A Model for Host–Microbe Interactions in Metabolism, Immunity, Behavior, and Disease. Kyu Hong Cho, et al. Microorganisms. 2025 Nov;13(11). PMC12654540, F3
Pathway figure: Uracil-Triggered Signaling Pathway for DUOX-Dependent Hydrogen Peroxide Production and Antimicrobial Defense in Enterocytes
